rno-miR-384-5p
Rattus norvegicus, miRTarBase

Content: experimentally tested microRNA to target interactions; genes are those of the organism named

Repressed targets with strong evidence (2):
- Pik3cd (phosphatidylinositol-4,5-bisphosphate 3-kinase, catalytic subunit delta): Luciferase reporter assay, qRT-PCR, Western blot; PMID 23315007
- Becn1 (beclin 1): Luciferase reporter assay, Western blotting, qRT-PCR; PMID 31802847
